YAR1 (SGD:S000006160)
Organism: Saccharomyces cerevisiae S288C
Type: Gene Ontology causal activity model

Annotated activities:
- YAR1 acts in response to osmotic stress [PMID 15611164]
- YAR1 acts in ribosomal small subunit biogenesis [PMID 15611164]
- YAR1 acts in ribosomal small subunit export from nucleus [PMID 22570489]
- YAR1 acts in regulation of protein localization [PMID 22570489]
- YAR1 acts in cellular response to oxidative stress [PMID 15611164]
- YAR1 has protein folding chaperone; primary input RPS3 [PMID 22570489]
- YAR1 has unfolded protein holdase activity; primary input RPS3 [PMID 26112308]
Other statements:
- YAR1 (located in cytoplasm) [PMID 14562095]
- YAR1 (located in nucleus) [PMID 22570489]